Pathway: 2-deoxy-D-ribose 1-phosphate degradation
Organism: Corynebacterium glutamicum (strain ATCC 13032 / DSM 20300 / JCM 1318 / BCRC 11384 / CCUG 27702 / LMG 3730 / NBRC 12168 / NCIMB 10025 / NRRL B-2784 / 534)

Class: Carbohydrate degradation

Sub-pathway: D-glyceraldehyde 3-phosphate and acetaldehyde from 2-deoxy-alpha-D-ribose 1-phosphate
Step 2 of 2: Deoxyribose-phosphate aldolase, gene deoC (Cgl0383), UniProt Q8NTC4, EC 4.1.2.4
  2-deoxy-D-ribose 5-phosphate = D-glyceraldehyde 3-phosphate + acetaldehyde [RHEA:12821]
  Location: Cytoplasm
  Evidence for the pathway: by sequence model
